Operon: lysU
Organism: Escherichia coli K-12 MG1655
Source: RegulonDB 14.5
Location: 4353200-4354717, reverse strand
Promoter sequences: the transcription start is the capital letter

Genes in order:
1. lysU (b4129): lysyl-tRNA synthetase

Transcription units:
- lysU, from promoter lysUp1 (sigma70), start -88 from lysU, sequence gatggttatttattagtgatatcaacttgaggtaagcgttagtttcgataagataaactgAgttactaatagtcgaggcag; repressed by Lrp. Unrated evidence, PMID 1744045, 2188953, 7603430.
- lysU, from promoter lysUp2, start -80 from lysU, sequence tttattagtgatatcaacttgaggtaagcgttagtttcgataagataaactgagttactaAtagtcgaggcagataataca. Unrated evidence, PMID 1744045, 2188953.
